Pathway figure: Results of biochemical pathway analysis of hub-bottlenecks plus seeds of cluster-1 and 2 via ClueGO+CluePedia analysis
Paper: Highlighted role of “IL17 signaling pathway” in gastroesophageal reflux disease . Mona Zamanian Azodi, et al. Gastroenterol Hepatol Bed Bench. 2020 Winter;13(Suppl1):S68-S74. PMC7881399, F5
Text mining of the figure suggests these Homo sapiens genes: MUC5AC, PTGS2, INS, ALB, CXCL8, VEGFA, EGFR, ADIPOQ

Caption: Results of biochemical pathway analysis of hub-bottlenecks plus seeds of cluster-1 and 2 via ClueGO+CluePedia analysis. For better resolution, the terms assigned as cluster header are shown while the other terms are not shown
